Organism: Homo sapiens

Receptors in cell-cell communication lists:
1. CLEC1A (C-type lectin domain family 1 member A): listed by ConnectomeDB2025; PMID 36399563

Ligand: TRIM21
Protein name: E3 ubiquitin-protein ligase TRIM21